Pathway figure: a) The proposed synthetic route for the synthesis of mesalazine (5‐ASA) from 2‐chlorobenzoic acid (2ClBA), via a 3‐step synthetic process
Paper: Advanced Real‐Time Process Analytics for Multistep Synthesis in Continuous Flow . Peter Sagmeister, et al. Angew Chem Int Ed Engl. 2021 Apr 6;60(15):8139-8148. PMC8048486, F1

Caption: a) The proposed synthetic route for the synthesis of mesalazine (5‐ASA) from 2‐chlorobenzoic acid (2ClBA), via a 3‐step synthetic process. Each step will be analyzed in real‐time using a different PAT tool, as well as a final analysis by UHPLC. b) Impurity map, showing the main expected impurities in this multistep process. Intermediates along the desired reaction pathway are depicted in boxes.
